The Unconventional Protein Secretion (UPS) System Family (TC 9.A.48)
============================================================

Transporter Classification Database family. Class 9: Incompletely Characterized Transport Systems; subclass 9.A: Recognized transporters of unknown biochemical mechanism. Superfamily: Synaptotagmin Domain-containing (SynapD) Superfamily.

Mammalian cells export most proteins by the endoplasmic reticulum/Golgi-dependent pathway. However, some proteins are secreted via unconventional mechanisms. The latter include the proinflammatory cytokines interleukin(IL)-1β, IL-18, and IL-33, which require activation by caspase-1 for biological activity. Caspase-1 itself is activated by innate immune complexes, the inflammasomes. Secretion of the leaderless proteins proIL-1α, caspase-1, and fibroblast growth factor (FGF)-2 (see TC# 1.A.108) depends on caspase-1 activity (Keller et al., 2008). Although proIL-1alpha and FGF-2 are not substrates of the protease, they interact physically. Secretome analysis using iTRAQ proteomics revealed caspase-1-mediated secretion of other leaderless proteins with known or unknown extracellular functions. Many of these proteins are involved in inflammation, cytoprotection, or tissue repair. Thus, caspase-1 plays a role in unconventional protein secretion. By this mechanism, stress-induced activation of caspase-1 directly links inflammation to cytoprotection, cell survival, and regenerative processes (Keller et al., 2008). Non-conventional export of cytoplasmic proteins has been reviewed (Ebner and Götz 2018).

A growing number of proteins devoid of signal peptides have been shown to be released through non-classical pathways independent of the endoplasmic reticulum and Golgi. Among them are two potent proangiogenic cytokines, FGF1 (TC# 1.A.108) and IL1α (TC# 1.A.109). Stress-induced transmembrane translocation of these proteins requires the assembly of copper-dependent multiprotein release complexes. It involves the interaction of exported proteins with the acidic phospholipids of the inner leaflet of the cell membrane and membrane destabilization. Not only stress, but also thrombin treatment and inhibition of Notch signaling stimulate the export of FGF1 (Prudovsky et al., 2008).

Stress enhances the expression of S100A13 and induces the actin cytoskeleton-dependent translocation of FGF1, S100A13, and p40 Syt1 to the inner leaflet of the cell membrane where they bind to acidic phospholipids. SK1, located on the inner leaflet of the cell membrane, serves as a source of copper ions (which are provided to SK1 by the transmembrane copper transporters). Copper delivered by SK1 is required for the formation of the release complex. This complex includes the covalent FGF1 dimer, non-covalent S100A13 dimer, p40 Syt1 and SK1. The release complex binds to Anx II, which is also located on the inner leaflet of the cell membrane (Pompa et al. 2017). Transmembrane flipping of acidic phospholipids results in the export of the FGFI release complex and Anx II (Prudovsky et al., 2008) (Giuliani et al., 2011). Galectin-3 may form pores in the plasma membrane that facilitate it's secretion to the outside (Pompa et al. 2017).

There are two non-conventional routes: One sustains the extracellular delivery of cytoplasmic proteins that lack a signal peptide, the other supports the transport of transmembrane proteins to the plasma membrane in a manner that bypasses the Golgi. Some unconventional secretion events are triggered by cellular stress as noted above (Rabouille 2016). A Golgi protein, Golgi Re-Assembly and Stacking Protein (GRASP; Q99JX3), has been shown to be essential to both types of unconventional secretion.